Reaction: (2S,3R)-3-Hydroxybutane-1,2,3-tricarboxylate <-> Pyruvate + Succinate (SABIO-RK)
Pathways: Metabolic pathways; Propanoate metabolism
KEGG Reaction: R00409
MetaNetX Reaction: MNXR145548
Rhea Reaction: 16809
MetaCyc Reaction: METHYLISOCITRATE-LYASE-RXN

Aspergillus nidulans: methylisocitrate lyase (EC 4.1.3.30), mclA (C8V9Y5). Source: 2-Methylisocitrate lyases from the bacterium Escherichia coli and the filamentous fungus Aspergillus nidulans: characterization and comparison of both enzymes (PMID 11422389).
  (2S,3R)-3-Hydroxybutane-1,2,3-tricarboxylate => Pyruvate + Succinate; cofactor Mg2+; pH 7, 30 °C; Vmax/Km((2S,3R)-3-Hydroxybutane-1,2,3-tricarboxylate) 6.4e+06 M^-1 s^-1, concentration(Mg2+) 0.002 M, Km((2S,3R)-3-Hydroxybutane-1,2,3-tricarboxylate) 3.1e-05 M, concentration((2S,3R)-3-Hydroxybutane-1,2,3-tricarboxylate) 0 to 0.0002 M
  (2S,3R)-3-Hydroxybutane-1,2,3-tricarboxylate => Succinate + Pyruvate; cofactor Mg2+; pH 7, 30 °C; Km(Mg2+) 5.8e-05 M, concentration((2S,3R)-3-Hydroxybutane-1,2,3-tricarboxylate) 0.0002 M
Aspergillus nidulans: methylisocitrate lyase (EC 4.1.3.30), mclA (Q599M3). Source: Generation and phenotypic characterization of Aspergillus nidulans methylisocitrate lyase deletion mutants: methylisocitrate inhibits growth and conidiation (PMID 16151139).
  (2S,3R)-3-Hydroxybutane-1,2,3-tricarboxylate => Pyruvate + Succinate; tissue mycelium; cofactor Mg2+; pH 7; Vmax 2.233e-05 katal g^-1, concentration(Mg2+) 0.002 M, concentration((2S,3R)-3-Hydroxybutane-1,2,3-tricarboxylate) 0.00025 to 0.0015 M, kcat/Km((2S,3R)-3-Hydroxybutane-1,2,3-tricarboxylate) 402 M^-1 s^-1, Km((2S,3R)-3-Hydroxybutane-1,2,3-tricarboxylate) 0.00333 M, kcat 1.34 s^-1
Escherichia coli: methylisocitrate lyase (EC 4.1.3.30).
  (2S,3R)-3-Hydroxybutane-1,2,3-tricarboxylate => Succinate + Pyruvate; recombinant; pH 7, 30 °C; Km(Mg2+) 3.5e-05 M, concentration((2S,3R)-3-Hydroxybutane-1,2,3-tricarboxylate) 0.0002 M
Escherichia coli: methylisocitrate lyase (EC 4.1.3.30), prpB (P77541). Source: 2-Methylisocitrate lyases from the bacterium Escherichia coli and the filamentous fungus Aspergillus nidulans: characterization and comparison of both enzymes (PMID 11422389).
  (2S,3R)-3-Hydroxybutane-1,2,3-tricarboxylate => Succinate + Pyruvate; cofactor Mg2+; recombinant; pH 7, 30 °C; Km((2S,3R)-3-Hydroxybutane-1,2,3-tricarboxylate) 1.9e-05 M, Vmax/Km((2S,3R)-3-Hydroxybutane-1,2,3-tricarboxylate) 6.4e+05 M^-1 s^-1, concentration(Mg2+) 0.002 M, concentration((2S,3R)-3-Hydroxybutane-1,2,3-tricarboxylate) 0 to 0.0002 M
Neurospora crassa: isocitrate lyase (EC 4.1.3.1). Source: Production of pyruvate and succinate by action of isocitrate lyase on -methylisocitrate (PMID 4259654).
  (2S,3R)-3-Hydroxybutane-1,2,3-tricarboxylate => Succinate + Pyruvate; rate law Michaelis-Menten; pH 6.8, 30 °C; concentration((2S,3R)-3-Hydroxybutane-1,2,3-tricarboxylate) 8e-06 to 0.0005 M, Km((2S,3R)-3-Hydroxybutane-1,2,3-tricarboxylate) 0.0003 M
Pseudomonas indigofera: isocitrate lyase (EC 4.1.3.1). Source: Production of pyruvate and succinate by action of isocitrate lyase on -methylisocitrate (PMID 4259654).
  (2S,3R)-3-Hydroxybutane-1,2,3-tricarboxylate => Pyruvate + Succinate; rate law Michaelis-Menten; pH 7.7, 30 °C; concentration((2S,3R)-3-Hydroxybutane-1,2,3-tricarboxylate) 8e-06 to 0.0005 M, Km((2S,3R)-3-Hydroxybutane-1,2,3-tricarboxylate) 0.0001 M
Saccharomyces cerevisiae: isocitrate lyase (EC 4.1.3.1), ICL1 (P28240). Source: Production of pyruvate and succinate by action of isocitrate lyase on -methylisocitrate (PMID 4259654).
  (2S,3R)-3-Hydroxybutane-1,2,3-tricarboxylate => Pyruvate + Succinate; rate law Michaelis-Menten; pH 7, 30 °C; concentration((2S,3R)-3-Hydroxybutane-1,2,3-tricarboxylate) 0.0002 to 0.0014 M, Km((2S,3R)-3-Hydroxybutane-1,2,3-tricarboxylate) 0.0006 M
Salmonella typhimurium: methylisocitrate lyase (EC 4.1.3.30). Source: Residues C123 and D58 of the 2-methylisocitrate lyase (PrpB) enzyme of Salmonella enterica are essential for catalysis (PMID 12897003).
  (2S,3R)-3-Hydroxybutane-1,2,3-tricarboxylate => Pyruvate + Succinate; pH 7.5, 37 °C; Km((2S,3R)-3-Hydroxybutane-1,2,3-tricarboxylate) 1.9e-05 ± 1.8e-06 M, kcat 105 ± 10 s^-1, kcat/Km((2S,3R)-3-Hydroxybutane-1,2,3-tricarboxylate) 5.5e+06 M^-1 s^-1
  (2S,3R)-3-Hydroxybutane-1,2,3-tricarboxylate => Pyruvate + Succinate
  (2S,3R)-3-Hydroxybutane-1,2,3-tricarboxylate => Succinate + Pyruvate